Degradation pathway of propionate in E
Propionate Induces Virulent Properties of Crohn’s Disease-Associated Escherichia coli. Olga V. Pobeguts, et al. Front Microbiol. 2020;11:1460. PMC7360682, F1

Degradation pathway of propionate in E. coli. MCC, methylcitrate cycle; TCA, tricarboxylic acid cycle.
